Pinoxaden: biotransformation pathway (enviPath, EAWAG-SOIL)

Under conditions of either 20 C and 40% MWHC or 25 C and 75% of 1/3 bar in the dark under aerobic conditions, pinoxaden (NOA 407855) degraded very rapidly with DT50 values of < 2days. Two major metabolites were formed. The principal metabolite was NOA 407854 (M2), which formed maximum observed concentrations of 10.8 - 89.74 % AR at between 1 - 3 days after application; the lowest value was unusually low, maximum observed formation generally being in excess of 50%, and this could have been related to a low microbial biomass on the particular soil. However the reason for this low value is not known. NOA 407854 (M2) forms by loss of pivalic acid from the parent compound; kinetic analysis indicates that 100% of pinoxaden (NOA 407855) is converted to NOA 407854 (M2). This metabolite then forms the metabolite NOA 447204 (M3) by hydroxylation of the pyrazole ring. NOA 447204 (M3) formed maximum concentrations of 5.4 - 30.6 % AR at times between 7 and 120 days after application of the parent compound. In some cases, the maximum concentration was reached at the end of the study. Kinetic analysis indicated that 10.5 – 35.2% of NOA 407854 (M2) was converted to NOA 447204 (M3). A supplementary study on one of the soils conducted under aerobic sterile conditions indicated that degradation of pinoxaden (NOA 407855) is not specifically dependent on microbial activity in soils, although it is possible that degradation under sterile conditions is very slightly slower compared to those under non-sterile conditions. However, it is likely that the degradation is mostly abiotic. It is also clear that degradation of metabolite NOA 407854 (M2) is principally microbially mediated, there being relatively little degradation from the peak formation of 92.6% at 14 DAT until the study end at 120 DAT (85.1% AR). Unextracted residues accounted for 27.8 – 63.4 % AR at 100 - 120 days, the majority of this associated with the humin or fulvic acid fraction. Mineralisation was significant during the course of the study in most soils. CO2 at 100 – 120 days after application ranged from 4.3 - 47.6 % AR.